Reactions and enzymes of one metabolic pathway
- no enzyme assigned: 3,3,5,5'-tetraiodothyronamine + reduced two electron carrier = 3,3,5-triiodothyronamine + oxidized electron carrier + iodide + H+
   note: natural substrates, generic
   ids: MetaCyc RXN-12043
- no enzyme assigned: 3,3,5,5'-tetraiodothyronamine + reduced two electron carrier = 3,3,5'-triiodothyronamine + oxidized electron carrier + iodide + H+
   note: natural substrates, generic
   ids: MetaCyc RXN-12044
- no enzyme assigned: 3,3,5-triiodothyronamine + reduced two electron carrier = 3,3'-diiodothyronamine + oxidized electron carrier + iodide + H+
   note: natural substrates, generic
   ids: MetaCyc RXN-12045
- no enzyme assigned: 3,3,5'-triiodothyronamine + reduced two electron carrier = 3,3'-diiodothyronamine + oxidized electron carrier + iodide + H+
   note: natural substrates, generic
   ids: MetaCyc RXN-12046
- no enzyme assigned: 3,3'-diiodothyronamine + reduced two electron carrier = 3-iodothyronamine + oxidized electron carrier + iodide + H+
   note: natural substrates, generic
   ids: MetaCyc RXN-12047
- no enzyme assigned: 3,3'-diiodothyronamine + reduced two electron carrier = 3'-iodothyronamine + oxidized electron carrier + iodide + H+
   note: natural substrates, generic
   ids: MetaCyc RXN-12048
- no enzyme assigned: 3-iodothyronamine + reduced two electron carrier = thyronamine + oxidized electron carrier + iodide + H+
   note: natural substrates, generic
   ids: MetaCyc RXN-12049
- no enzyme assigned: 3'-iodothyronamine + reduced two electron carrier = thyronamine + oxidized electron carrier + iodide + H+
   note: natural substrates, generic
   ids: MetaCyc RXN-12050
- no enzyme assigned: 3,3,5-triiodothyronamine + reduced two electron carrier = 3,5-diiodothyronamine + oxidized electron carrier + iodide + H+
   note: natural substrates, generic
   ids: MetaCyc RXN-12051
- no enzyme assigned: 3,5-diiodothyronamine + reduced two electron carrier = 3-iodothyronamine + oxidized electron carrier + iodide + H+
   note: natural substrates, generic
   ids: MetaCyc RXN-12052
- no enzyme assigned: 3,3,5'-triiodothyronamine + reduced two electron carrier = 3,5'-diiodothyronamine + oxidized electron carrier + iodide + H+
   note: natural substrates, generic
   ids: MetaCyc RXN-12053
- no enzyme assigned: 3,5'-diiodothyronamine + reduced two electron carrier = 3'-iodothyronamine + oxidized electron carrier + iodide + H+
   note: natural substrates, generic
   ids: MetaCyc RXN-12054
Gene names in square brackets are Swiss-Prot proteins with that EC number.

Pathway: thyronamine and iodothyronamine metabolism (MetaCyc pathway; reactions matched in BKMS-react)